MNXR164729: 3-amino-5-hydroxybenzoate--[acyl-carrier protein] ligase

Reaction: a 3-amino-5-hydroxybenzoyl-[naphthomycin PKS] (MNXM1089666) + diphosphate (MNXM11) + AMP (MNXM728294) = a holo acp domain within a [polyketide synthase] (MNXM3339) + ATP (MNXM3) + 3-amino-5-hydroxybenzoate (MNXM6786)
Mass and charge balanced.
Compounds:
- a 3-amino-5-hydroxybenzoyl-[naphthomycin PKS] (MNXM1089666; metacycM:Amino-Hydroxybenzoyl-Naphthomycin-PKS), C21H30N4O10PS*2, charge -1, SMILES [*]N[C@@H](COP(=O)([O-])OCC(C)(C)[C@@H](O)C(=O)NCCC(=O)NCCSC(=O)C1=CC(O)=CC(N)=C1)C([*])=O
- diphosphate (MNXM11; chebi:33019), HO7P2, charge -3, SMILES [H]OP(=O)([O-])OP(=O)([O-])[O-]
- AMP (MNXM728294; chebi:456215), C10H12N5O7P, charge -2, SMILES NC1=NC=NC2=C1N=CN2[C@@H]1O[C@H](COP(=O)([O-])[O-])[C@@H](O)[C@H]1O
- a holo acp domain within a [polyketide synthase] (MNXM3339; metacycM:Polyketide-ACP-Proteins), C14H25N3O8PS*2, charge -1, SMILES [*]N[C@@H](COP(=O)([O-])OCC(C)(C)[C@@H](O)C(=O)NCCC(=O)NCCS)C([*])=O
- ATP (MNXM3; chebi:30616), C10H12N5O13P3, charge -4, SMILES NC1=NC=NC2=C1N=CN2[C@@H]1O[C@H](COP(=O)([O-])OP(=O)([O-])OP(=O)([O-])[O-])[C@@H](O)[C@H]1O
- 3-amino-5-hydroxybenzoate (MNXM6786; chebi:71959), C7H6NO3, charge -1, SMILES NC1=CC(O)=CC(C(=O)[O-])=C1
EC numbers: 6.2.1.74 (3-amino-5-hydroxybenzoate--[acyl-carrier protein] ligase)

The same reaction in each source database:
- MetaCyc RXN-20309: 3-amino-5-hydroxybenzoate + ATP + a holo acp domain within a [polyketide synthase] => a 3-amino-5-hydroxybenzoyl-[naphthomycin PKS] + AMP + diphosphate
